RHEA:40839: nonanoyl-CoA + FAD + H(+) = (2E)-nonenoyl-CoA + FADH2

Left side:
- nonanoyl-CoA [nonanoyl-CoA(4−)]: CHEBI:76291; formula C30H48N7O17P3S, charge -4; SMILES CCCCCCCCC(=O)SCCNC(=O)CCNC(=O)[C@H](O)C(C)(C)COP(=O)([O-])OP(=O)([O-])OC[C@H]1O[C@@H](n2cnc3c(N)ncnc32)[C@H](O)[C@@H]1OP(=O)([O-])[O-]
- FAD [FAD(3−)]: CHEBI:57692; formula C27H30N9O15P2, charge -3; SMILES Cc1cc2nc3c(=O)[n-]c(=O)nc-3n(C[C@H](O)[C@H](O)[C@H](O)COP(=O)([O-])OP(=O)([O-])OC[C@H]3O[C@@H](n4cnc5c(N)ncnc54)[C@H](O)[C@@H]3O)c2cc1C
- H(+) [hydron]: CHEBI:15378; formula H, charge 1; SMILES [H+]
Right side:
- (2E)-nonenoyl-CoA [trans-2-nonenoyl-CoA(4−)]: CHEBI:76292; formula C30H46N7O17P3S, charge -4; SMILES CCCCCC/C=C/C(=O)SCCNC(=O)CCNC(=O)[C@H](O)C(C)(C)COP(=O)([O-])OP(=O)([O-])OC[C@H]1O[C@@H](n2cnc3c(N)ncnc32)[C@H](O)[C@@H]1OP(=O)([O-])[O-]
- FADH2 [FADH2(2−)]: CHEBI:58307; formula C27H33N9O15P2, charge -2; SMILES Cc1cc2c(cc1C)N(C[C@H](O)[C@H](O)[C@H](O)COP(=O)([O-])OP(=O)([O-])OC[C@H]1O[C@@H](n3cnc4c(N)ncnc43)[C@H](O)[C@@H]1O)c1[nH]c(=O)[nH]c(=O)c1N2
Reaction SMILES (left to right): CCCCCCCCC(=O)SCCNC(=O)CCNC(=O)[C@H](O)C(C)(C)COP(=O)([O-])OP(=O)([O-])OC[C@H]1O[C@@H](N2C=NC3=C2N=CN=C3N)[C@H](O)[C@@H]1OP(=O)([O-])[O-].CC1=CC2=C(C=C1C)N(C[C@H](O)[C@H](O)[C@H](O)COP(=O)([O-])OP(=O)([O-])OC[C@H]1O[C@@H](N3C=NC4=C3N=CN=C4N)[C@H](O)[C@@H]1O)C1=NC(=O)[N-]C(=O)C1=N2.[H+]>>CCCCCC/C=C/C(=O)SCCNC(=O)CCNC(=O)[C@H](O)C(C)(C)COP(=O)([O-])OP(=O)([O-])OC[C@H]1O[C@@H](N2C=NC3=C2N=CN=C3N)[C@H](O)[C@@H]1OP(=O)([O-])[O-].CC1=CC2=C(C=C1C)N(C[C@H](O)[C@H](O)[C@H](O)COP(=O)([O-])OP(=O)([O-])OC[C@H]1O[C@@H](N3C=NC4=C3N=CN=C4N)[C@H](O)[C@@H]1O)C1=C(N2)C(=O)NC(=O)N1
Status: approved, chemically balanced.

Literature: PMID:16020546
